Caption: (a) Negative feedback mechanisms that limit activation of autophagy are shown in red. Protein degradation within the autolysosome raises the intracellular levels of amino acids, leading to activation of TOR through the RagA/RagC small GTPases and other nutrient signaling pathways. TOR activity is self-limited through an S6K-mediated inhibition of IRS1 (not shown), an essential component in the insulin/PI3K/Akt pathway upstream of Rheb. S6K is also involved in a self-limiting pathway in autophagy induction downstream of TOR, probably through its function in protein synthesis. Inhibition of TOR leads to both activation of Atg1 and inactivation of S6K; both of these kinases play positive roles in starvation-induced autophagy. (b) Feed-forward mechanisms in TOR signaling, indicated by green lines, may lead to amplification and stabilization of initially modest changes in TOR activity. DEPTOR, PRAS40 and Atg1 are each inhibited by TOR mediated phosphorylation and in turn inhibit TOR activity. In yeast, TOR mediates activation of Tap42, which leads to downregulation of the phosphatase Sit4 and decreased activity of the Tap42 inhibitor Tip41, resulting in further activation of Tap42.
Paper: TOR-dependent control of autophagy: biting the hand that feeds. Thomas P. Neufeld. Curr Opin Cell Biol. ;22(2):157-168. PMC2854204, F2
Pathway figure: TOR-dependent control of autophagy: biting the hand that feeds
